MNXR165061: reaction in the MetaNetX namespace

Reaction: (2E)-geranyl diphosphate (MNXM100) + a 5-[(methylamino)methyl]-2-thiouridine34 in tRNA (MNXM147921) = diphosphate (MNXM11) + a 5-methylaminomethyl-2-(S-geranyl)thiouridine34 in tRNA (MNXM744106)
Mass and charge balanced.
Compounds:
- (2E)-geranyl diphosphate (MNXM100; chebi:58057), C10H17O7P2, charge -3, SMILES CC(C)=CCC/C(C)=C/COP(=O)([O-])OP(=O)([O-])[O-]
- a 5-[(methylamino)methyl]-2-thiouridine34 in tRNA (MNXM147921; metacycM:tRNA-Containing-5MeAminoMe-2-ThioU), C11H16N3O11P2S*2, charge -1, SMILES [*]OP(=O)([O-])OC[C@H]1O[C@@H](N2C=C(C[NH2+]C)C(=O)NC2=S)[C@H](O)[C@@H]1OP(=O)([O-])O[*]
- diphosphate (MNXM11; chebi:33019), HO7P2, charge -3, SMILES [H]OP(=O)([O-])OP(=O)([O-])[O-]
- a 5-methylaminomethyl-2-(S-geranyl)thiouridine34 in tRNA (MNXM744106; metacycM:mnm5GeS2U), C21H32N3O11P2S*2, charge -1, SMILES [*]OP(=O)([O-])OC[C@H]1O[C@@H](N2C=C(C[NH2+]C)C(=O)N=C2SC/C=C(\C)CCC=C(C)C)[C@H](O)[C@@H]1OP(=O)([O-])O[*]

The same reaction in each source database:
- MetaCyc RXN-20755: geranyl diphosphate + a 5-[(methylamino)methyl]-2-thiouridine34 in tRNA => a 5-methylaminomethyl-2-(S-geranyl)thiouridine34 in tRNA + diphosphate
